MNXR164279: reaction in the MetaNetX namespace

Reaction: a [corrinoid adenosyltransferase] (MNXM1089719) + Cbi(II) (MNXM746334) = [corrinoid adenosyltranferase]-cob(II)inamide (MNXM743830)
Not balanced or not checked.
Compounds:
- a [corrinoid adenosyltransferase] (MNXM1089719; metacycM:Corrinoid-Adenosyltransferases), H4*, charge 0, SMILES [H][*]([H])([H])[H]
- Cbi(II) (MNXM746334; seedM:cpd33817), C48H71CoN11O8, charge 0, SMILES CC1=C2N3C(=C(CCC(N)=O)[C@]2(C)CC(N)=O)C=C2[N+]4=C(C(C)=C5N6[C@H]([C@H](CC(N)=O)[C@@]5(C)CCC(=O)NC[C@@H](C)O)[C@]5(C)[N+](=C1[C@@H](CCC(N)=O)[C@]5(C)CC(N)=O)[Co-2]364)[C@@H](CCC(N)=O)C2(C)C
- [corrinoid adenosyltranferase]-cob(II)inamide (MNXM743830; metacycM:CPD-20906), C48H72CoN11O8*, charge 1, SMILES [*].CC1=C2N3[C@H]([C@H](CC(N)=O)[C@@]2(C)CCC(=O)NC[C@@H](C)O)[C@]2(C)[N+]4=C(C(C)=C5[N+]6=C(C=C7[N+](=C1[C@@H](CCC(N)=O)C7(C)C)[Co-2]364)[C@@H](CCC(N)=O)[C@]5(C)CC(N)=O)[C@@H](CCC(N)=O)[C@]2(C)CC(N)=O

The same reaction in each source database:
- MetaCyc RXN-19342: cob(II)inamide + a [corrinoid adenosyltransferase] => [corrinoid adenosyltranferase]-cob(II)inamide
